MNXR206687: reaction in the MetaNetX namespace

Reaction: geranylgeranyl diphosphate (MNXM1102545) + diphosphate (MNXM11) = dimethylallyl diphosphate (MNXM132) + (2E,6E)-farnesyl diphosphate (MNXM1363833)
Mass and charge balanced.
Compounds:
- geranylgeranyl diphosphate (MNXM1102545; chebi:57533), C20H33O7P2, charge -3, SMILES CC(C)=CCCC(C)=CCCC(C)=CCCC(C)=CCOP(=O)([O-])OP(=O)([O-])[O-]
- diphosphate (MNXM11; chebi:33019), HO7P2, charge -3, SMILES [H]OP(=O)([O-])OP(=O)([O-])[O-]
- dimethylallyl diphosphate (MNXM132; chebi:57623), C5H9O7P2, charge -3, SMILES CC(C)=CCOP(=O)([O-])OP(=O)([O-])[O-]
- (2E,6E)-farnesyl diphosphate (MNXM1363833; chebi:175763), C15H25O7P2, charge -3, SMILES CC(C)=CCC/C(C)=C/CC/C(C)=C/COP(=O)([O-])OP(=O)([O-])[O-]

The same reaction in each source database:
- VMH RE3372C: Farnesyl diphosphate + Dimethylallyl diphosphate => Diphosphate + trans,trans,cis-geranyl-geranyl-PP
